MNXR145894: 1-alkyl-2-acetylglycerophosphocholine esterase

Reaction: 1-Organyl-2-lyso-sn-glycero-3-phosphocholine + acetate = 1-Alkyl-2-acetyl-sn-glycero-3-phosphocholine + H2O
Not balanced or not checked.
Compounds:
- 1-Organyl-2-lyso-sn-glycero-3-phosphocholine (MNXM1107286; sabiorkM:7232), C8H20NO6P*, charge 1, SMILES [*]OCC(O)COP(=O)(O)OCC[N+](C)(C)C
- acetate (MNXM26; chebi:30089), C2H3O2, charge -1, SMILES CC(=O)[O-]
- 1-Alkyl-2-acetyl-sn-glycero-3-phosphocholine (MNXM732194; sabiorkM:7428), C10H22NO7P*, charge 1, SMILES [*]OCC(COP(=O)(O)OCC[N+](C)(C)C)OC(C)=O
- H2O (WATER; mnx:WATER), H2O, charge 0, SMILES [H]O[H]
EC numbers: 3.1.1.47 (1-alkyl-2-acetylglycerophosphocholine esterase)

The same reaction in each source database:
- SABIO-RK 4137: H2O + 1-Alkyl-2-acetyl-sn-glycero-3-phosphocholine = Acetate + 1-Organyl-2-lyso-sn-glycero-3-phosphocholine
